Reaction: Phosphatidylcholine(20:5(5Z,8Z,11Z,14Z,17Z)/18:3(6Z,9Z,12Z)) + 2 NADH + 2 Ferricytochrome b5 + O2 = Phosphatidylcholine(20:5(5Z,8Z,11Z,14Z,17Z)/18:4(6Z,9Z,12Z,15Z)) + 2 Ferrocytochrome b5 + 2 NAD(+) + 2 H2O
Not balanced or not checked.
Compounds:
- Phosphatidylcholine(20:5(5Z,8Z,11Z,14Z,17Z)/18:3(6Z,9Z,12Z)) (MNXM1093801; biggM:pc205n3183n6)
- NADH (MNXM10; chebi:57945), C21H27N7O14P2, charge -2, SMILES NC(=O)C1=CN([C@@H]2O[C@H](COP(=O)([O-])OP(=O)([O-])OC[C@H]3O[C@@H](N4C=NC5=C4N=CN=C5N)[C@H](O)[C@@H]3O)[C@@H](O)[C@H]2O)C=CC1
- Ferricytochrome b5 (MNXM726596; biggM:ficytb5)
- O2 (MNXM735438; chebi:15379), O2, charge 0, SMILES O=O
- Phosphatidylcholine(20:5(5Z,8Z,11Z,14Z,17Z)/18:4(6Z,9Z,12Z,15Z)) (MNXM1093802; biggM:pc205n3184n3)
- Ferrocytochrome b5 (MNXM726614; biggM:focytb5)
- NAD(+) (MNXM8; chebi:57540), C21H26N7O14P2, charge -1, SMILES NC(=O)C1=CC=C[N+]([C@@H]2O[C@H](COP(=O)([O-])OP(=O)([O-])OC[C@H]3O[C@@H](N4C=NC5=C4N=CN=C5N)[C@H](O)[C@@H]3O)[C@@H](O)[C@H]2O)=C1
- H2O (WATER; mnx:WATER), H2O, charge 0, SMILES [H]O[H]

The same reaction in each source database:
- BiGG: 2 H2O H2O + 2 Nicotinamide adenine dinucleotide + 2 Ferrocytochrome b5 + Phosphatidylcholine(20:5(5Z,8Z,11Z,14Z,17Z)/18:4(6Z,9Z,12Z,15Z)) = 2 Nicotinamide adenine dinucleotide - reduced + O2 O2 + 2 Ferricytochrome b5 + Phosphatidylcholine(20:5(5Z,8Z,11Z,14Z,17Z)/18:3(6Z,9Z,12Z))

Names: Omega-3 desaturase (20:5(5Z,8Z,11Z,14Z,17Z)/18:4(6Z,9Z,12Z,15Z))(PC sn-2)

Source identifiers: BiGG PCW3DS_EPA_STA_sn2_c
MetaNetX MNXR160444
